Mitophagy pathways
Mitophagy in Parkinson’s Disease: From Pathogenesis to Treatment. Jia Liu, et al. Cells. 2019 Jul;8(7):712. PMC6678174, F1

Mitophagy pathways. Mitophagy can be divided into Parkin-dependent or independent pathways. Under normal conditions, PINK1 localizes to mitochondria and is translocated to the mitochondrial inner membrane (MIM), where it is cleaved and subsequently degraded by an N-end rule pathway. However, when mitochondria become depolarized, PINK1 accumulates at the outer mitochondrial membrane (OMM) and recruits Parkin. Activated Parkin leads to the ubiquitination of substrates and the recruitment of autophagy receptors to initiate mitophagy. In addition, Parkin-independent mitophagy includes receptor-mediated and ubiquitin ligase-mediated mitophagy. BNIP3, BCL2/adenovirus E1B 19 kDa interacting protein 3; FUNDC1, FUN14 domain-containing protein 1; NDP52, nuclear dot protein 52 kDa; NIX, BCL2/adenovirus E1B 19 kDa interacting protein 3 like; OPTN, optineurin; Ub, ubiquitin.

Text mining of the figure suggests these Homo sapiens genes: OPTN, PINK1, BNIP3, FUNDC1, ARIH1
